Hypereosinophilic syndrome
Organism: Homo sapiens
Source: DisGeNet, disease

Members (3):
1. ETNK1, FIP1L1, PDGFRA